HisR regulon
Xylella fastidiosa 9a5c, RegPrecise 3

Biological process: Histidine biosynthesis
Effector: Histidine
Regulator family: TrpR
Regulator locus tag: XF2221
Regulog: HisR - Xanthomonadales
Regulator type: Transcription factor
Regulation mode: repressor
Size: 9 genes in 2 operons
Method: comparative genomics reconstruction; positions are relative to the first gene's start codon

Regulated operons:
Operon hisR
  Site: TGTAATAGTTCGCTATATCA at -27 (score 6.2)
  hisR (XF2221): Predicted histidine repressor, TrpR family
Operon hisG-hisD-hisC-hisB-hisH-hisA-hisF-hisIE
  Site: TGTAATAGTTCGCTATATCA at -362 (score 6.2)
  hisG (XF2220): ATP phosphoribosyltransferase (EC 2.4.2.17)
  hisD (XF2219): Histidinol dehydrogenase (EC 1.1.1.23)
  hisC (XF2218): Histidinol-phosphate aminotransferase (EC 2.6.1.9)
  hisB (XF2217): Histidinol-phosphatase (EC 3.1.3.15) / Imidazoleglycerol-phosphate dehydratase (EC 4.2.1.19)
  hisH (XF2216): Imidazole glycerol phosphate synthase amidotransferase subunit (EC 2.4.2.-)
  hisA (XF2215): Phosphoribosylformimino-5-aminoimidazole carboxamide ribotide isomerase (EC 5.3.1.16)
  hisF (XF2214): Imidazole glycerol phosphate synthase cyclase subunit (EC 4.1.3.-)
  hisIE (XF2213): Phosphoribosyl-AMP cyclohydrolase (EC 3.5.4.19) / Phosphoribosyl-ATP pyrophosphatase (EC 3.6.1.31)
